di-n-butylphosphoric acid (part 1 of 2)
Homo sapiens, Comparative Toxicogenomics Database, MeSH C065087

Di-n-butylphosphoric acid affects the expression of mRNA:
- AAGAB, AAMDC, AAMP, AAR2, AARS1, AARS2, AASDHPPT, LMTK1, ABCA1, ABCB10, ABCC2, ABCC3, ABCC5, ABCC6, ABCD3, ABCF1, ABCF2, ABCG1, ABHD10, ABHD11, ABHD13, ABHD14A, ABHD14B, ABHD15, ABHD16A, ABHD17A, ABHD17B, ABHD17C, ABHD2, ABHD5, ABHD6, ABHD8, ABI3, ABL2, ABRACL, ABRAXAS2, ACAA2, ACAD9, ACADM, ACADS, ACAP1, ACAT1, ACAT2, ACBD4, ACBD6, ACD, ACIN1, ACKR3, ACOT13, ACOT4, ACOT7, ACOT9, ACOX1, ACP2, ACP5, ACP6, ACP3, ACRBP, ACSF3, ACSL1, ACSL4, ACSM3, ACSS2, ACTB, ACTG1, ACTL10, ACTL6A, ACTN1, ACTR10, ACTR1A, ACTR1B, ACTR3B, ACTR6, ACVR1, ACVR1C, ACVR2A, ACYP1, ADA, ADAM17, ADAM19, ADAM22, ADAM8, ADAM9, ADAMTS1, ADAMTSL4, ADAMTSL5, ADAP1, ADAT1, ADAT3, ADCK1, ADCK2, ADCK5, ADCY4, ADCY5, ADD1, ADGRA3, ADGRB2, ADGRE2, ADGRE3, ADGRG1, ADGRG3, ADGRG5, ADIPOR1, ADM, ADM2, ADNP, ADO, ADORA2A, ADPGK, ADPRS, ADPRM, ADRB2, ADRM1, ADSS2, ADTRP, AEBP1, AEBP2, TLE5, AFAP1L2, AFDN, AFF1, AFF4, AGAP6, AGAP9, AGFG1, AGFG2, AGGF1, AGMAT, AGO1, AGO2, AGPAT1, AGPAT4, AGRN, AGTPBP1, AHCTF1, AHCYL2, AHI1, AHSA1, AIF1, AIFM1, AIFM2, AIMP2, AIP, AJM1, AJUBA, AK1, AK3, AK6, AK9, AKAP10 (PMID 37042841)
- AKAP12, AKAP13, AKAP17A, AKAP7, AKAP8, AKAP8L, AKAP9, AKIP1, AKNA, AKR1A1, AKR1C3, AKR7A2, AKT1S1, ALCAM, ALDH16A1, ALDH18A1, ALDH1A1, ALDH1B1, ALDH2, ALDH4A1, ALDH5A1, ALDH6A1, ALDOA, ALDOC, ALG1, ALG11, ALG14, ALG2, ALG3, ALG5, ALG8, ALKBH1, ALKBH3, ALKBH5, ALMS1, ALOX12, ALOX5, ALOX5AP, ALPK1, ALPL, AMBRA1, AMER1, AMFR, AMIGO2, AMMECR1, AMMECR1L, AMPD2, AMPH, AMT, ANAPC11, ANAPC15, ANAPC16, ANAPC7, ANGPTL6, ANKAR, ANKDD1A, ANKEF1, ANKFY1, ANKHD1, ANKHD1-EIF4EBP3, ANKK1, ANKLE2, ANKMY2, ANKRA2, ANKRD11, ANKRD12, ANKRD13A, ANKRD13C-DT, ANKRD16, ANKRD17, ANKRD24, ANKRD26, ANKRD33B, ANKRD34A, ANKRD36, ANKRD36B, ANKRD36C, ANKRD44, ANKRD49, ANKRD50, ANKRD54, ANKRD61, ANKS3, ANO10, ANPEP, ANTXR2, ANXA1, ANXA2R, ANXA3, ANXA4, ANXA5, ANXA6, AOAH, AOC2, AOC3, AP1B1, AP1G1, AP1M1, AP1S1, AP2B1, AP2S1, AP3B1, AP3D1, AP3M2, AP3S1, AP3S2, AP4B1, AP4M1, AP5B1, AP5S1, APBA3, APBB3, APEH, APEX2, API5, APLP2, APOBEC3A, APOBEC3C, APOBEC3F, APOBEC3G, APOBEC3H, APOM, APOOL, COA8, APPL2, APTX, AQP10, AQP9, AQR, ARAP1, ARAP2, ARAP3, ARCN1, AREL1, ARF4, ARF6, ARFGAP2, ARFGAP3, ARFGEF2, ARFRP1, ARG1, ARGLU1, ARHGAP1, ARHGAP10, ARHGAP12, ARHGAP17, ARHGAP18, ARHGAP24, ARHGAP26, ARHGAP30 (PMID 37042841)
- ARHGAP5, ARHGAP9, ARHGEF11, ARHGEF19, ARHGEF25, ARHGEF39, ARHGEF40, ARHGEF5, ARHGEF6, ARHGEF7, ARID1B, ARID2, ARID4A, ARID4B, ARID5A, ARID5B, ARIH1, ARIH2, ARL1, ARL14EP, ARL16, ARL17A, ARL2, ARL5B, ARL6IP1, ARL6IP5, ARL8B, ARMC1, ARMC10, ARMC2, ARMC5, ARMC6, ARMC7, ARMCX2, ARMCX4, ARMCX5, BMAL1, ARPC5L, ARRB2, ARRDC4, ARRDC5, ARSB, ARV1, ARVCF, ASAH1, ASAP1, ASB1, ASB2, ASB6, ASCC2, ASCC3, ASCL2, ASF1A, ASH1L, ASH2L, ASL, ASNSD1, ASPDH, ASPH, ASPHD2, ASPSCR1, ASTE1, ASXL1, ASXL2, ATAD3A, ATF1, ATF3, ATF6, ATF7IP, ATG101, ATG12, ATG16L1, ATG16L2, ATG2A, ATG2B, ATG3, ATG4A, ATG4C, ATG7, ATG9A, ATG9B, ATL1, ATL2, ATL3, ATMIN, ATOSB, ATOX1, ATP10A, ATP11A, ATP11B, ATP13A1, ATP13A2, ATP1A1, ATP1A3, ATP23, ATP2A2, ATP2A3, ATP2B1, ATP5F1A, ATP5F1D, ATP5MC1, ATP5PB, DMAC2L, ATP6AP2, ATP6V0B, ATP6V0E2, ATP6V1G2, ATP7A, ATP8B1, ATP9B, ATPAF1, ATPAF2, ATRAID, ATRIP, ATRX, ATXN1, ATXN1L, ATXN7, ATXN7L1, AUH, AUTS2, AVEN, AVPI1, AVPR2, AXIN1, AZI2, AZIN1, AZU1, B3GALT4, B3GALT6, B3GAT1, B3GAT2, B3GAT3, B3GNT5, B3GNT7, B4GALNT3, B4GALT1, B4GALT3, B4GALT5, B4GALT6, B4GAT1, BABAM2, BACH1, BAG2, BAG3, BAG4, BAG5, BAHD1, BAIAP2, BAIAP2L1 (PMID 37042841)
- BAIAP2L2, BAIAP3, BAK1, BANF1, BAP1, BASP1, BATF, BAX, BAZ1A, BAZ1B, BAZ2A, BAZ2B, BBC3, BBIP1, BBS10, BBS12, BBS2, BBX, BCAP31, BCAT2, BCDIN3D, BCKDK, BCL10, BCL11A, BCL2A1, BCL2L1, BCL2L15, BCL3, BCL6, BCL7A, BCL7C, BCLAF1, BCOR, BCS1L, BECN1, BEND3, BEST1, BET1, BEX3, BFSP1, BICRAL, BIN1, BIN3, BIRC5, BIVM, BLM, BLOC1S3, BLOC1S4, BLOC1S5, BLZF1, BMI1, BMP2K, BMP6, BMP8A, BNIP3L, BOD1L1, BOK, BOLA1, BOP1, BORCS5, BORCS6, BPI, BPNT1, BPTF, BRAF, BRD1, BRD10, BRD2, BRD3OS, BRD4, BRD7, BRD9, BRF2, BRI3BP, BRMS1L, BRPF3, BRWD1, BRWD3, BSDC1, BST1, BST2, BTAF1, BTBD19, BTBD2, BTBD8, BTBD9, BTD, BTG1, BTG2, BTG3, BTLA, BTN2A2, BTN3A2, BTNL8, BUD13, BYSL, C11orf21, C11orf24, C11orf65, C11orf68, MYG1, C12orf43, SPRING1, MTRFR, C12orf75, C13orf46, C14orf119, C14orf93, PRMT2IP, HAPSTR1, C17orf107, C17orf58, C17orf75, MTNAP1, C18orf32, C19orf12, FAM174C, C19orf25, MICOS13, C19orf84, C1orf115, C1orf122, C1orf162, C1orf174, C1orf198, C1orf216, C1orf50, C1orf56, C1orf74, C1QA, C1QBP, C21orf58, C22orf23, C22orf39, C2CD3, C2orf42, C2orf69, C3orf18, C4orf33, NICOL1, C5AR1, C5AR2, C5orf15, C5orf22, RIMOC1, C5orf58, C6orf136, MTRES1, C6orf47, C6orf62 (PMID 37042841)
- INTS15, C8G, C8orf33, RBIS, C8orf82, C9orf40, C9orf72, C9orf85, CA14, CA5B, CACNA1I, CACNB1, CACNB4, CACTIN, CACUL1, CACYBP, CAD, CALCOCO1, CALHM2, CALM1, CALM3, CALR, CAMK1D, CAMK4, CAMKK1, CAMP, CAMSAP2, CAPN1, CAPN10, CAPN12, CAPN15, CAPN5, CAPN7, CAPNS1, CAPRIN2, CAPS, CARD11, CARMIL3, CARNMT1, CARNS1, CARS1, CARS2, CASC3, CASD1, CASK, CASP10, CASP3, CASP4, CASP5, CASP6, CASP8, CASS4, CAST, CASTOR2, CASTOR3P, CASZ1, CAT, CBFB, CBLL1, CBR1, CBR3, CBR4, CBX4, CBY1, CC2D1A, CC2D2B, CCAR2, CCDC102A, CCDC106, CCDC107, CCDC117, CCDC121, CCDC124, CCDC125, CCDC127, YJU2B, CCDC134, CCDC136, CCDC137, CCDC149, DRC12, CCDC154, CCDC17, CCDC170, CCDC186, CFAP119, CCDC200, CCDC22, CCDC28B, CCDC34, CCDC39, CCDC47, CCDC50, CCDC51, CCDC57, CCDC59, CCDC61, CCDC66, CCDC69, CCDC71, CCDC71L, CCDC77, CCDC82, CCDC85B, CCDC85C, CCDC86, CCDC9, CCDC91, CCDC92, CCDC93, CFAP184, CCDC97, CCDC9B, CCHCR1, CCL3, CCL5, CCM2, CCNA2, CCND2, CCND3, CCNF, CCNG2, CCNH, CCNJL, CCNK, CCNL1, CCNQ, CCNT1, CCNT2, CCNY, CCNYL1, CCR1, CCR3, CCR5, CCR6, CCR7, CCRL2, CCS, CCSER2, CCT3, CCT4, CCT5, CCT6A, CCT7, CD14, CD151, CD160, CD163, CD164, CD180 (PMID 37042841)
- CD19, CD1D, CD2, CD200, CD22, CD244, CD247, CD248, CD27, CD28, CD300E, CD300LB, CD302, CD320, CD38, CD3G, CD44, CD46, CD55, CD69, CD70, CD72, CD79B, CD81, CD83, CD84, CD93, CD99, CD99L2, CDA, CDADC1, CDC14A, CDC14B, CDC23, CDC25B, CDC37L1, CDC42, CDC42SE1, CDC6, CDC73, CDCA4, CDCA5, CDCA7L, CDH23, CDH26, CDIP1, CDK10, CDK11A, CDK11B, CDK12, CDK13, CDK14, CDK16, CDK17, CDK19, CDK2AP2, CDK4, CDK5R1, CDK5RAP3, CDKL5, CDKN1B, CDKN2AIP, CDKN2B, CDPF1, CDRT4, CDT1, CDYL2, CEACAM1, CEACAM21, CEACAM3, CEACAM4, CEBPA, CEBPB, CEBPD, CEBPG, CEL, CELF1, CELF2, CEMIP, CEMIP2, CENPB, CENPBD1P, CENPC, CENPQ, CENPX, CEP120, CEP152, CEP164, CEP170, CEP250, CEP290, CEP295, CEP295NL, CEP41, CEP57, CEP63, CEP76, CEP83, CEP85L, CEP89, CEP95, CEP97, CERCAM, CERKL, CERS4, CERS5, CERS6, CETN3, CFAP157, CFAP20, CFAP298, CFAP45, CFAP70, CFL1, CGAS, CHAC2, CHAF1B, CHAMP1, CHCHD1, CHCHD10, CHCHD3, CHCHD4, CHCHD5, CHCHD7, CHD1, CHD2, CHD3, CHD6, CHD7, CHI3L1, CHI3L2, CHIC2, CHID1, CHIT1, CHKA, CHLSN, CHML, CHMP1B, CHMP2B, CHMP3, CHMP6, CHMP7, CHN2, CHORDC1, CHPF, CHPT1, CHRAC1, CHRNB1, CHST10, CHST11 (PMID 37042841)
- CHST12, CHST14, CHST15, CHST2, CHSY1, CHTF8, CHTOP, CHUK, CIAO1, CIAO3, CIAPIN1, CIB2, CIP2A, CIRSR, CISD1, CISD2, CISD3, CISH, CITED2, CKAP4, CKB, CKS1B, CKS2, CLASP1, CLASP2, CLBA1, CLC, CLCN3, CLCN5, CLDN12, CLDN15, CLDN5, CLDND1, CLDND2, CLEC12A, CLEC12B, CLEC2B, CLEC2D, CLEC4A, CLEC4D, CLEC4E, CLEC5A, CLEC7A, CLEC9A, CLIC3, CLINT1, CLIP1, CLIP2, CLIP4, CLK2, CLK3, CLMN, CLMP, CLN3, CLN5, CLNS1A, CLOCK, CLPTM1L, CLTA, IFT38, CLUH, CMAS, CMIP, CMKLR1, CMTM2, CMTM3, CMTM4, CMTR2, CNBP, CNDP2, CNIH4, CNNM2, CNNM3, CNOT1, CNOT11, CNOT2, CNOT4, CNOT6L, CNP, CNPPD1, CNPY4, CNR2, CNTD1, CNTF, CNTLN, CNTNAP1, CNTRL, COA1, COA3, COA6, COA7, COASY, COBLL1, COG1, COG3, COG4, COG5, COG7, COG8, COL18A1, CERT1, COL9A2, COL9A3, COLGALT1, COLQ, COMMD2, COMMD4, COMMD8, COMT, COMTD1, COPRS, COPS4, COPS6, COPS7A, COPS7B, COPS9, COPZ1, COQ10B, COQ2, COQ3, COQ4, COQ5, COQ8A, COQ8B, COQ9, CORO1A, CORO1B, CORO2A, COX15, COX16, COX18, COX5A, CP, CPA3, CPD, CPEB2, CPEB3, CPEB4, CPLANE2, CPNE1, CPNE5, CPNE8, CPOX, CPPED1, CPQ, CPSF2, CPSF3, CPSF6, CPT2, CPTP (PMID 37042841)
- CPVL, CR1, CRABP2, CRACR2A, CRAMP1, CRAT, CREB1, CREB3L4, CREB5, CREBBP, CREBL2, CREBRF, CREBZF, CREG1, CRELD1, CREM, CRHBP, CRIP1, CRIP3, CRISPLD2, CRKL, CRLS1, CRNKL1, CROCC, CROT, CRTAM, CRTAP, CRY1, CRYBG3, CRYGS, CRYZ, CS, CSDE1, CSF1, CSF2RA, CSF2RB, CSF3R, CSGALNACT1, CSGALNACT2, CSK, CSNK1A1, CSNK1D, CSNK1G2, CSNK1G3, CSNK2A1, CSNK2B, CSRNP1, CSRNP2, CST7, CSTA, CSTF1, CTBP1, CTBS, CTC1, CTCF, CTDNEP1, CTDSP1, CTDSPL2, CTLA4, CTNNA1, CTNNB1, CTR9, CTSA, CTSD, CTSK, CTSS, CTSW, CTU1, CUEDC2, CUL1, CUL4B, CUL9, CWC25, CX3CR1, CXCL1, CXCL16, CXCL8, CXCR1, CXCR2, CXCR3, CXCR4, CXCR6, CXXC1, CXXC5, CYB561A3, CYB561D1, CYB561D2, CYB5A, CYB5B, CYB5D2, CYB5R1, CYB5R4, CYC1, CYLD, CYP1B1, CYP27A1, CYP2D6, CYP2R1, CYP2U1, CYP4F12, CYP4F22, CYP4F3, CYSLTR2, CYSTM1, CYTH3, CYTIP, D2HGDH, DAB2, DACH1, DAD1, DAG1, DAPK1, DAPK2, DAPK3, DAXX, DAZAP2, DBF4B, DBNDD1, DBP, DBR1, DBT, DCAF16, DCAF5, DCAF7, DCAF8, DCAKD, DCK, DCLRE1A, DCLRE1B, DCP1A, DCP2, DCPH1, DCPS, DCST2, DCTN2, DCTN4, DCTN6, DCTPP1, DCUN1D3, DDHD1, DDI2, DDIT3, DDIT4, DDR1, DDRGK1, DDX1, DDX17, DDX19A, DDX21, DDX23 (PMID 37042841)
- DDX24, DDX27, DDX28, DDX31, DDX39B, DDX3X, DDX42, DDX46, DDX47, DDX5, DDX51, DDX55, DDX60L, DEF6, DEGS2, DELE1, DENND11, DENND1A, DENND2C, DENND2D, DENND3, DENND5A, DENR, DEPTOR, DERA, DERL2, DESI1, DFFA, DFFB, DGAT2, DGKA, DGKD, DGKE, DGKH, DGKQ, DGKZ, DGLUCY, DHCR24, DHFR, DHFR2, DHODH, DHRS11, DHRS12, DHRS3, DHRS4, DHRS4L2, DHX15, DHX32, DHX34, DHX36, DHX38, DHX40, DHX8, DHX9, DIABLO, DIAPH1, DIAPH2, DICER1, DIMT1, DIP2B, SLC49A4, DIS3, DIS3L2, DIXDC1, DLEC1, DLG1, DLK2, DLL1, DMAC1, DMAC2, DMKN, DMTF1, DMXL1, DMXL2, DNAAF2, DNAH1, DNAH10, DNAH17, DNAJA3, DNAJB1, DNAJB11, DNAJB12, DNAJB13, DNAJB14, DNAJB4, DNAJB5, DNAJB6, DNAJB9, DNAJC1, DNAJC14, DNAJC16, DNAJC19, DNAJC2, DNAJC24, DNAJC30, DNAJC4, DNAJC5, DNAJC8, DNAL4, DNASE1L2, DNASE2, DNHD1, DNM3, DNMBP, DNMT3A, DNPH1, DNTTIP1, DOCK11, DOCK2, DOCK3, DOCK4, DOCK5, DOCK8, DOHH, DOK1, DOK2, DOK3, DOK7, DOLK, DOLPP1, DOP1A, DORIP1, DPAGT1, DPEP2, DPEP3, DPH2, DPM2, DPM3, DPP3, DPY19L1, DPY19L3, DPY30, DPYD, DPYSL2, DRAXIN, DRC2, DRD4, DRG1, DSC2, DSCC1, DSTYK, DTD2, DTX1, DTX3, DTX4, DTYMK, DUSP1, DUSP10, DUSP14, DUSP16 (PMID 37042841)
- DUSP19, DUSP2, DUSP22, DUSP23, DUSP4, DUSP5, DUSP7, DVL3, DYM, DYNC1LI1, DYNC1LI2, DYNLL1, DYNLL2, DYNLRB1, DYNLT1, DYRK1A, DYRK1B, DYRK4, DYSF, E2F1, E2F2, E2F5, E2F6, EBAG9, EBLN2, EBNA1BP2, EBP, ECD, ECH1, ECHDC2, ECHDC3, ECHS1, ECI1, ECI2, ECM1, ECPAS, EDC3, EDC4, EDEM3, EDRF1, EEA1, EEF1AKMT3, EEF1E1, EEF2KMT, EEFSEC, EEPD1, EFCAB12, EFHC1, EFNA4, EFNA5, EFNB1, EGF, EGFL7, EGLN2, EGLN3, EGR1, EGR2, EGR3, EHD1, EHD3, EHHADH, EHMT2, EI24, EID2, EID2B, EIF1, EIF2A, EIF2B1, EIF2B2, EIF2S1, EIF2S2, EIF2S3B, EIF3B, EIF3E, EIF3G, EIF3J, EIF3L, EIF4A1, EIF4A2, EIF4A3, EIF4E, EIF4EBP2, EIF4EBP3, EIF4G3, EIF5, EIF5A2, EIF6, ELAC1, ELAC2, ELANE, ELAPOR1, ELAPOR2, ELAVL1, ELF1, ELF2, ELL, ELL2, ELMO1, ELMO2, ELMO3, ELOF1, ELOVL1, ELOVL5, ELOVL6, ELP1, ELP3, ELP4, ELP5, ELP6, EMB, EMC10, EMC2, EMC8, EMC9, EMD, EME2, EMILIN1, EML2, EML3, EML4, EML5, EML6, EMP1, EMP3, EMSY, ENC1, ENDOD1, ENDOG, ENO1, ENPP3, ENPP5, ENTPD1, ENTPD4, ENTPD7, ENTR1, ENY2, EOMES, EP300, EPAS1, EPB41, EPB41L2, EPC1, EPC2, EPDR1, EPHA4, EPHB1, EPHX1, EPHX4, EPM2AIP1, EPN2 (PMID 37042841)
- EPOP, EPS8L1, EPS8L2, ERAL1, ERBB2, ERC1, ERCC2, ERCC3, ERCC4, ERCC5, ERCC6, ERCC6L2, ERF, ERG28, ERGIC1, ERICH1, ERN1, ERO1A, ERO1B, ERP27, ERP44, ERV3-1, ERVK3-1, ESR1, ESR2, ESRP2, ESYT1, ETF1, ETFA, ETFBKMT, ETHE1, ETNK1, ETS1, ETS2, ETV6, EVA1C, EVI5, EVI5L, EVL, EWSR1, EXO5, EXOC2, EXOC6, EXOC7, EXOSC1, EXOSC4, EXOSC5, EXOSC6, EXOSC8, EXT1, EXT2, EXTL2, EZH1, F2R, F2RL1, F2RL3, F5, F8, F8A1, F8A3, FAAP100, FABP3, FADD, FADS2, FAHD1, FAM110A, FAM110B, FAM117A, SIRAL2, SIRAL1, FAM120A, FAM120AOS, NIBAN1, FAM131A, FAM131B, FAM135A, FAM13A, FAM151B, FAM161B, FAM168A, FAM168B, FAM169A, FAM171A1, ANTKMT, ATPSCKMT, FAM174A, FAM177A1, ENTREP3, FAM193A, GASK1B, ZBED8L, FAM204A, TASOR2, FAM209A, FAM20B, MIMS1, MIMS2, ATOSA, FAM220A, FAM222B, FAM234A, FAM24B, FAM3A, FAM43A, CYRIA, CYRIB, FAM50A, FAM50B, FAM53A, FAM53B, FAM53C, FAM76B, FAM78A, SACK1G, LRATD2, FAM8A1, FAM91A1, TSLIG3A, TSLIG3B, FAN1, FANCC, FANCE, FANCF, FANCG, FANCI, FAR2, FARP1, FARSA, FAS, FASLG, FASTK, FASTKD1, FASTKD3, FBF1, FBLN5, FBN2, FBP1, FBRS, FBXL13, FBXL14, FBXL15, FBXL19, FBXL2, FBXL5, FBXL6, FBXO11, FBXO2, FBXO21, FBXO3, FBXO31 (PMID 37042841)
- FBXO33, FBXO36, FBXO38, FBXO42, FBXO44, FBXO45, FBXO46, FBXO48, FBXO5, FBXO6, FBXO7, FBXW4, FBXW5, FBXW7, FBXW9, FCAR, FCF1, FCGR1A, FCGR1BP, FCGR2A, FCGR3B, FCGRT, FCHO2, FCHSD1, FCHSD2, FCMR, FCRL2, FCRL3, FCRL6, FCRLB, FCSK, FDPS, FDX1, FDXACB1, FDXR, FEM1A, FEM1B, FEM1C, FEN1, FERMT3, FEZ1, FFAR2, FGD4, FGD6, FGFBP2, FGFR1OP2, FGGY, FH, FHDC1, FHIP2A, FHIP2B, FHIT, FHL2, FIBP, FICD, FIG4, FIRRM, FIZ1, FKBP10, FKBP15, FKBP2, FKBP3, FKBP4, FKBP5, FKBPL, FKTN, FLAD1, FLT1, FLYWCH1, FLYWCH2, FMN1, FMO5, FMR1, FN3KRP, FNBP1, FNDC10, FNDC11, FNDC3A, FNDC3B, FNIP1, FNTA, FNTB, CEP20, FOS, FOSB, FOSL2, FOXJ2, FOXJ3, FOXN3, FOXO1, FOXO3, FOXP4, FPGT, FPR1, FPR2, FRMD8, FRS2, FRS3, FRY, FSAF1, FSCN3, FSD1, FTH1, FTL, FTSJ3, FUBP1, FUCA1, FUNDC1, FUS, FUT2, FUT4, FXR1, FXR2, FYB1, FYTTD1, FZR1, G0S2, G2E3, G6PC3, GAB1, GAB2, GABARAP, GABARAPL1, GABBR1, GABPB2, GABRR2, GADD45G, GADD45GIP1, GALC, GALK1, GALM, GALNT14, GALNT2, GALNT6, GALT, GAN, GANC, GART, GAS2L1, GATA3, GATD1, GATD3, GBE1, GBP2, GBP5, GCA, GCC1, GCC2, GCDH, GCLM (PMID 37042841)
- GCM1, GCNA, GCNT1, GCNT7, GCSAM, GCSAML, GDAP1, GDAP2, GDPGP1, GEMIN2, GEMIN4, GEMIN5, GEMIN6, GEMIN7, GET4, GGACT, GGCT, GGNBP2, GGPS1, GGT1, GHDC, GID4, GID8, GIGYF2, GIMAP1, GIMAP2, GIMAP4, GIMAP6, GIMAP7, GIMAP8, GIN1, GINS1, GINS2, GINS3, GIPC1, GIPC3, GIT1, GIT2, GK, GKAP1, GLA, GLE1, GLG1, GLRX2, GLT1D1, GLT8D1, GLTP, GLUL, GMEB1, GMEB2, GMFB, GMIP, GMPPA, GMPR2, GMPS, GNA12, GNA13, GNAI3, GNAQ, GNB1L, GNGT2, GNL1, GNL2, GNLY, GNPDA1, GNPNAT1, GNPTAB, GNRH1, GOLGA2, GOLGA3, GOLGA7B, GOLGA8N, GOLGB1, GOLPH3, GOLPH3L, GON4L, GON7, GOPC, GORASP1, GORASP2, GOSR1, GOT1, GOT2, GP1BA, GP5, GP6, GPAA1, GPAT3, GPATCH11, GPATCH2, GPATCH2L, GPATCH3, GPATCH8, GPCPD1, GPD1L, GPI, GPN2, GPN3, GPR132, GPR135, GPR155, GPR160, GPR171, GPR18, GPR25, GPR27, GPR55, GPR61, GPR68, GPR75, GPRASP1, GPRIN3, GPSM2, GPT, GPX2, GPX3, GRAMD1B, GRAMD1C, GRAMD2B, GRAP, GRAP2, TAMALIN, GRB10, GRHPR, GRIK1, GRIN2C, GRIN3A, GRIPAP1, GRK4, GRK5, GRSF1, GRWD1, GSDMB, GSDMD, GSE1, GSK3A, GSKIP, GSPT2, GSR, GSTO1, GSTO2, GSTZ1, GTF2A2, GTF2E1, GTF2E2, GTF2F2, GTF2H3, GTF2H5, GTF2IRD2, GTF2IRD2B (PMID 37042841)
- GTF3C3, GTF3C4, GTPBP1, GTPBP10, GTPBP2, GTPBP3, GTPBP8, GUCA1B, GUCY1A1, GXYLT1, GYS1, GZF1, GZMA, GZMH, GZMM, H2AX, MACROH2A2, H2BC14, H2BC21, H2BC4, H3-3B, H4C16, H6PD, HABP4, HACD3, HACD4, HAGHL, HAL, HARBI1, HARS1, HAUS1, HAUS2, HAUS8, HAVCR2, HAX1, HBA1, HBA2, HBB, HBEGF, HBP1, HBS1L, HCAR2, HCAR3, HCCS, HCFC1R1, HCK, HCN2, HDAC1, HDAC10, HDAC11, HDAC2, HDAC3, HDAC8, HDC, HDDC2, HDDC3, HDGFL2, HDHD2, HDHD3, HDHD5, HDLBP, HEATR5B, HEBP2, HECA, HECTD1, HECTD3, HECTD4, HECW2, HELB, HELLS, HELZ, HENMT1, HERC3, HERPUD1, HERPUD2, HES6, HEXB, HEXD, HEXIM2, HGF, HGH1, HIBCH, HIF1A, HIF1AN, HIGD1A, HIKESHI, HINFP, HIP1, HIPK1, HIPK3, HIRA, HIRIP3, H2BC8, H2AC20, H2BC18, HIVEP1, HIVEP2, HK1, HK2, HLA-DMB, HLA-DQA1, HLA-DQB1, HLA-DRA, HLTF, HLX, HMBOX1, HMGB2, HMGB3, HMGCL, HMGN4, HMGXB4, HMOX2, HNRNPA1, HNRNPA1L2, HNRNPA2B1, HNRNPA3, HNRNPAB, HNRNPC, HNRNPD, HNRNPDL, HNRNPF, HNRNPH1, HNRNPH2, HNRNPH3, HNRNPK, HNRNPL, HNRNPLL, HNRNPM, HNRNPU, HNRNPUL2, HOMER2, HOMEZ, HOOK2, HOPX, HORMAD1, HOXB2, HOXB3, HOXB4, HPF1, HPS6, HPSE, HRAS, HRH4, HS3ST3B1, HS6ST1, HSCB, HSD11B1L, HSD17B10, HSD17B11, HSD17B7 (PMID 37042841)
- HSD17B8, HSDL1, HSDL2, HSPA14, HSPA1L, HSPA4, HSPA5, HSPA8, HSPA9, HSPB1, HSPBAP1, HSPBP1, HSPH1, HTATSF1, HYCC2, HYLS1, HYPK, IARS2, IBA57, ICAM1, ICAM2, ICMT, ID3, IDE, IDH2, IDI1, IDNK, IER2, IER3, IER3IP1, IER5, IER5L, IFFO2, IFI27L2, IFI30, IFIT2, IFITM2, IFNG, IFNGR1, IFNGR2, IFRD1, IFRD2, IFT122, IFT46, IFT74, IGF1R, IGFLR1, IGIP, IGSF8, IGSF9B, IK, IKZF2, IKZF3, IKZF5, IL12RB1, IL13RA1, IL15, IL17RC, IL17RE, IL1B, IL1R1, IL1R2, IL1RAP, IL1RN, IL21R, IL24, IL27, IL27RA, IL2RB, IL2RG, IL32, IMMT, IMP3, IMP4, IMPA2, IMPACT, IMPG2, INAFM2, INCENP, INF2, ING3, ING4, ING5, INHBE, INIP, INKA1, INKA2, INO80D, INO80E, INPP1, INPP4B, INPP5A, INPP5B, INSIG2, INSR, INTS11, INTS13, INTS14, INTS2, INTS5, INTS6, INTS6L, INVS, IP6K2, IPMK, IPO13, IPO4, KLHL27, IQCN, IQGAP1, IQGAP2, IQSEC1, IQSEC2, IRAK2, IRAK3, IRF1, IRF2BP1, IRF2BPL, IRF3, IRF9, IRGQ, IRS2, ISCA2, ISOC1, ISOC2, ITCH, ITGA1, ITGA10, ITGA2B, ITGA3, ITGA4, ITGAE, ITGAL, ITGAX, ITGB1BP1, ITGB3, ITGB3BP, ITGB4, ITGB5, ITGB7, ITIH2, ITK, ITM2B, ITPA, ITPK1, ITPKB, ITPKC, ITPR2, ITPR3, ITPRID2 (PMID 37042841)
- ITPRIP, ITPRIPL1, ITSN1, ITSN2, IVD, IVNS1ABP, JADE2, JADE3, JAG1, JAG2, JAGN1, JAK1, JAK2, JAKMIP2, JAM3, JAML, JARID2, JDP2, JMJD1C, JMJD4, JMJD6, JMY, JOSD1, JOSD2, JPT2, JRKL, JUN, JUNB, JUND, JUP, KANK3, KANSL1, KAT14, KAT2B, KAT5, KAT6A, KAT6B, KAT7, KATNBL1, KATNIP, KAZN, KBTBD11, KBTBD2, KBTBD3, KBTBD6, KBTBD8, KCNA2, KCNAB3, KCNC4, KCNE1, KCNH2, KCNIP2, KCNJ1, KCNJ15, KCNK6, KCNK7, KCNN4, KCNQ1, KCTD1, KCTD10, KCTD11, KCTD18, KCTD2, KCTD20, KCTD21, KCTD6, KCTD9, KDELR1, KDELR2, KDELR3, KDM2A, KDM3A, KDM4A, KDM5A, KDM5B, KDM5C, KDM6A, KDM6B, KDM7A, KDSR, KEAP1, KHNYN, BLTP2, KIAA0232, KIAA0319, GARRE1, KIAA0825, KIAA0930, BLTP1, KIAA1143, KIAA1191, CFAP92, KIAA1328, RESF1, SANBR, KIAA2013, KIF13A, KIF16B, KIFBP, KIF21B, KIF27, KIF3B, KIF5B, KIFAP3, KIFC3, KIT, KIZ, KLC2, KLF11, KLF3, KLF4, KLF5, KLF7, KLHDC2, KLHDC3, KLHDC4, KLHDC7B, KLHL11, KLHL15, KLHL17, KLHL18, KLHL2, KLHL20, KLHL22, KLHL24, KLHL25, KLHL28, KLHL36, KLHL5, KLHL7, KLHL8, KLHL9, KLKB1, KLLN, KLRC1, KLRD1, KLRF1, KLRG1, KLRK1, KMT2B, KMT2C, KMT2D, KMT2E, KMT5A, KNOP1, KPNA1, KPNA3, KPNA4, KPNA5, KPNB1 (PMID 37042841)
- KRABD4, KRAS, KRCC1, KRI1, KRIT1, KRR1, KRT23, KRTCAP2, KSR1, KTI12, KTN1, KY, KYAT1, KYNU, L3MBTL1, L3MBTL2, LACTB, LACTB2, LAG3, LAGE3, LAIR1, LAIR2, LAMB1, LAMB2, LAMB3, LAMP2, LAMTOR2, LAMTOR5, LANCL3, LAPTM4A, LAPTM4B, LAPTM5, LARGE2, LARP1, LARP1B, LATS2, LAX1, LBH, LCK, LCMT1, LCMT2, LCN12, LCOR, LCORL, LCP2, LDB1, LDLR, LDLRAD3, LDLRAP1, LDOC1, LEMD3, LENG1, LENG9, LEO1, LETM1, LETM2, LETMD1, CIMAP2, LFNG, LGALS1, LGALS3, LGALS8, LGR6, LHX4, LIAS, LIG3, LILRA2, LILRA5, LILRA6, LILRB1, LILRB2, LILRB3, LIM2, LIMA1, LIME1, LIMK1, LIMK2, LIMS1, LIN37, LIN52, LIN7A, LIN7B, LIN7C, LIPE, LIPH, LIPT1, LIX1L, LLGL1, LLGL2, LLPH, LMAN2, LMAN2L, LMBR1, LMBR1L, LMBRD1, LMLN, LMNB1, LMNB2, LMO4, LMO7, LMTK2, LNPEP, LNPK, LONP1, LONP2, LONRF1, LONRF3, LPAR5, LPAR6, LPCAT1, LPCAT2, LPCAT4, LPP, LPXN, LRCH3, LRCH4, LRFN3, LRFN4, LRG1, LRIF1, LRIG1, LRIG2, IRAG2, LRP6, LRP8, LRR1, LRRC20, LRRC37A2, LRRC37B, LRRC4, LRRC43, LRRC45, LRRC46, LRRC47, DNAAF11, LRRC61, LRRC8A, LRRC8C, LRRC8D, LRRFIP1, LRRFIP2, LRRK1, LRRK2, LRRN2, LRRN3, LSM1, LSM10, LSM14B, LSM2, LSM4 (PMID 37042841)
- LSM6, LSM7, LSM8, LSS, LTA, LTA4H, LTB, LTB4R2, LTBP1, LTBP3, LTBP4, LTF, LTN1, LTO1, LUC7L2, LUC7L3, LUZP1, LY6E, LY6G5B, LY6G5C, LY6G6E, LY75, LY9, LY96, LYG1, LYL1, LYN, LYNX1, LYPLA2, LYPLAL1, LYRM2, LYRM7, LYST, LZIC, LZTFL1, LZTS2, M1AP, MACROH2A1, MAD1L1, MAD2L1BP, MAD2L2, MAFB, MAFF, MAFK, MAGED2, MAGEE1, MAGEF1, MAGEH1, MAGT1, MAK, MAK16, MALT1, MAMDC4, MAML1, MAML2, MAML3, MAN1C1, MAN2A1, MAN2A2, MAN2C1, MANBA, MANBAL, MANEAL, MANF, MANSC1, MAP1LC3A, MAP1LC3B, MAP1LC3B2, MAP1S, MAP2K7, MAP3K1, MAP3K10, MAP3K13, MAP3K2, MAP3K20, MAP3K3, MAP3K5, MAP3K8, MAP3K9, MAP4K1, MAP4K3, MAP4K4, MAP4K5, MAPK3, MAPK6, MAPK8, MAPK8IP3, MAPK9, MAPKAP1, MAPKBP1, MAPRE3, MARCHF2, MARCHF6, MARCHF7, MARCHF9, MARCKS, MARF1, MARS2, MAT2A, MAT2B, MATK, MATR3, MAZ, MBD1, MBD2, MBD3, MBD4, MBD5, MBD6, MBOAT1, MBOAT2, MBOAT7, MBTPS1, MC1R, MCC, MCCC1, MCCC2, MCEE, MCEMP1, MCF2L2, MCL1, MCM3, MCM3AP, MCM4, MCM9, MCOLN1, MCOLN3, MCPH1, MCRIP1, MCTP1, MCTP2, MCTS1, MCUB, MCUR1, ME1, MEA1, MECP2, MECR, MED12, MED13, MED13L, MED15, MED17, MED18, MED19, MED20, MED21, MED22, MED23, MED24 (PMID 37042841)
- MED25, MED30, MED6, MED7, MED8, MEF2C, MEF2D, MEFV, MEGF6, MEGF9, MEN1, MESD, METRN, METRNL, METTL1, METTL13, METTL14, METTL16, METTL18, METTL22, METTL2A, METTL2B, METTL3, METTL6, METTL9, MEX3C, MFAP1, MFNG, MFSD2A, MFSD6L, MFSD8, MGAM, MGAT2, MGAT3, MGAT4B, MGME1, MIA2, MIA3, MIB1, MIB2, MICAL2, MID2, MIDEAS, MIDN, MIEF1, MIEF2, MIEN1, MIF4GD, MIIP, MINDY3, MINPP1, MIS12, MIS18A, MIS18BP1, MISP3, MITD1, MKKS, MKLN1, MKS1, MLC1, MLEC, MLF2, MLKL, MLLT10, MLLT11, MMAA, MMACHC, MME, MMP11, MMP23B, MMP24, MMP25, MMP9, MMRN1, MMS22L, MNDA, MNT, MOAP1, MOB3C, MOCS3, MOGS, MOK, MON1A, MON1B, MORC2, MORF4L2, MORN1, MOSPD3, MPDU1, MPEG1, MPG, MPHOSPH6, MPI, MPLKIP, MPND, PALS1, MPP7, MPST, MPV17, MPV17L2, MPZL1, MPZL2, MRFAP1L1, MRI1, MRM1, MRM2, MRM3, MRNIP, MROH1, MRPL12, MRPL14, MRPL15, MRPL17, MRPL18, MRPL20, MRPL24, MRPL30, MRPL33, MRPL34, MRPL35, MRPL36, MRPL37, MRPL4, MRPL41, MRPL42, MRPL43, MRPL46, MRPL48, MRPL49, MRPL50, MRPL51, MRPL52, MRPL57, MRPL58, MRPS10, MRPS12, MRPS14, MRPS15, MRPS16, MRPS17, MRPS18B, MRPS18C, MRPS2, MRPS23, MRPS26, MRPS27, MRPS30, MRPS31, MRPS33, MRPS34 (PMID 37042841)
- MRPS35, MRPS5, MRS2, MRTFB, MRTO4, IRAG1, MS4A3, MS4A6A, MSANTD2, MSANTD4, MSC, MSH2, MSI2, MSL1, MSL3, MSMO1, MSRA, MSRB1, MSRB3, MSS51, MT1F, MTA2, MTAP, MTCH1, MTCH2, MTERF3, MTERF4, MTFP1, MTFR1, MTFR1L, MTG1, MTG2, MTHFR, MTHFS, MTHFSD, MTIF3, MTLN, MTM1, MTMR10, MTMR12, MTMR14, MTMR2, MTMR6, MTMR7, MTO1, MTR, MTRR, MTX1, MTX2, MTX3, MUL1, MUS81, MMUT, MUTYH, MVB12A, MVK, MX2, MXD1, MXI1, MYADM, MYBPC3, MYC, MYCT1, MYH10, MYH11, MYL12A, MYL5, MYLIP, MYNN, MYO15A, MYO15B, MYO1C, MYO1G, MYO5A, MYO7B, MYO9B, MYOM1, MYOM2, MYORG, MYPOP, MYSM1, N4BP1, N4BP2, NAA10, NAA16, NAA20, NAA25, NAA30, NAA35, NAA38, NAA40, NAA50, NAA60, NAALADL1, NABP1, NABP2, NACC1, NADSYN1, NAF1, NAGLU, NAGPA, NAGS, NAIP, NAMPT, NANP, NAP1L3, NAP1L5, NAPA, NAPB, NAPEPLD, NAPG, NAPSA, NASP, NAT1, NAT10, NAXE, NBAS, NBN, NBPF10, NBPF11, NBPF12, NBPF14, NBPF19, NBPF26, NBPF9, NCAPD2, NCAPD3, NCBP2, NCBP3, NCDN, NCF1, NCF2, NCF4, NCK1, NCKAP1, NCOA1, NCOA2, NCOA3, NCOA5, NCOA6, NCR1, NCR3, NCR3LG1, NCSTN, NDC1, NDE1, NDEL1, NDFIP2, NDRG1, NDRG3 (PMID 37042841)
